MNXR122805: monocyclic monoterpene ketone monooxygenase

Reaction: H(+) + 1-hydroxylimonen-2-one + O2 + NADPH = 7-hydroxy-4-isopropenyl-7-methyloxepan-2-one + NADP(+) + H2O
Mass and charge balanced.
EC numbers: 1.14.13.105 (monocyclic monoterpene ketone monooxygenase)

The same reaction in each source database:
- MetaCyc RXN-9414 (monocyclic monoterpene ketone monooxygenase; (-)-menthone,NADPH:oxygen oxidoreductase; 1-hydroxy-2-oxolimonene 1,2-monooxygenase; MMKMO; dihydrocarvone 1,2-monooxygenase): a 1-hydroxymenth-8-en-2-one + NADPH + H+ + dioxygen => a 7-hydroxy-4-isopropenyl-7-methyloxepan-2-one + NADP+ + H2O
- Rhea 52832: 1-hydroxylimonen-2-one + NADPH + O2 + H(+) = 7-hydroxy-4-isopropenyl-7-methyloxepan-2-one + NADP(+) + H2O
- ModelSEED rxn25556 (monocyclic monoterpene ketone monooxygenase; (-)-menthone,NADPH:oxygen oxidoreductase; 1-hydroxy-2-oxolimonene 1,2-monooxygenase; MMKMO; RXN-9414.c; dihydrocarvone 1,2-monooxygenase): NADPH + O2 + H+ + 1-Hydroxy-2-oxolimonenes = H2O + NADP + 3-Isopropenyl-4H-hexano-lactones
